# Molybdenum cofactor deficiency
KEGG disease H02311
Category: Inherited metabolic disorder

Molybdenum cofactor deficiency (MOCOD) is a rare  autosomal recessive disorder that leads to early childhood death. Mutations have been identified in three genes: MOCS1, MOCS2, and GEPH. These mutations result in the simultaneous loss of all MoCo-dependent enzyme activities, that include sulfite oxidase, xanthine dehydrogenase, and aldehyde oxidase. MOCOD results in neonatal seizures and other neurological symptoms identical to those of sulfite oxidase deficiency.

## Genes
- (MOCODA) MOCS1 (molybdenum cofactor synthesis 1)
- (MOCODB1) MOCS2 (molybdenum cofactor synthesis 2)
- (MOCODB2) MOCS3 (molybdenum cofactor synthesis 3)
- (MOCODC) GEPH (gephyrin)

## Pathways
- Folate biosynthesis (hsa00790)

## Networks
- Molybdenum cofactor biosynthesis (nt06025)
- Neuroactive ligand signaling (nt06544)

## Drugs
- Fosdenopterin hydrobromide

## Parent group
- Xanthinuria

## Classification
- Human diseases in ICD-11 classification > 05 Endocrine, nutritional or metabolic diseases > Metabolic disorders > Inborn errors of metabolism > 5C50  Inborn errors of amino acid or other organic acid metabolism
- Pathway-based classification of diseases > Cofactor/vitamin metabolism > nt06025  Molybdenum cofactor biosynthesis
- Pathway-based classification of diseases > Cellular process > nt06544  Neuroactive ligand signaling

## Cross-references
- ICD-11: 5C50.B
- MeSH: C535811 C565372 C565373 C565374
- OMIM: 252150 252160 621373 615501

## References
- Reiss J. Genetics of molybdenum cofactor deficiency. Hum Genet 106:157-63 (2000) doi:10.1007/s004399900223
- Reiss J and Johnson JL. Mutations in the molybdenum cofactor biosynthetic genes MOCS1, MOCS2, and GEPH. Hum Mutat 21:569-76 (2003) PMID:12754701 [MOCODA MOCODB1 MOCODC]
- Huijmans JGM et al. Molybdenum cofactor deficiency: Identification of a patient with homozygote mutation in the MOCS3 gene. Am J Med Genet A 173:1601-1606 (2017) PMID:28544736 [MOCODB2]
